Pathway figure: Protein structure-based in-silico approaches to drug discovery: Guide to COVID-19 therapeutics
Paper: Protein structure-based in-silico approaches to drug discovery: Guide to COVID-19 therapeutics. Yash Gupta, et al. Mol Aspects Med. 2022 Oct 28 ;91:101151-101151. PMC9613808, F2
Automatic matches of the figure's words to Homo sapiens gene names (unchecked): AIR, ACE2, MAVS, TRAF3, IKBKE, IRF3, TMPRSS2, IRF7, TLR3, IRAK4, TRAF6, TLR2, TLR6, TLR4, BTK, TLR9, NLRP3, IFNAR1, TLR7

Caption: Host proteome targets involved in COVID-19 hyperimmune and their inhibitors. Cartoon representation of molecular components involved in hyperimmune reaction leading to the severe clinical presentation (ARDS) among COVID-19 patients. The lung fibrosis observed in COVID-19 patients and resulting hypoxia is the main reason for mortality in severe cases along with immunosuppressed conditions and concomitant infections. Classic pathways are hijacked in COVID-19-associated lung fibrosis by various proteins coded by SARS-CoV-2. In COVID-19 patients due to inflammation mediators such as IL-6 and cytokine storm or increased release from damaged/dying cells, there is a loss of lung surface area to fibrosis. There is an aggravation of the infection cycle due to hypoxia-induced ACE2, TMPRSS2 overexpression, and furin cell surface localization. Multiple immune suppressants and modulators have been effective in reducing the severity and mortality as seen in large trials. However, the mechanism for which is still not well established. There are many other agents known to modulate many members of this cascade, especially the NLRP3 pathway responsible for characteristic COVID-19 storm but not yet exploited due to a rather recent elucidation.
